arginine/ornithine transport protein AotP (aotP, PA0892)

Organism: Pseudomonas aeruginosa PAO1
Location: Cytoplasmic Membrane
General function: L-arginine transport, ornithine transport, L-arginine import into cell, L-ornithine import into cell
Specific function: ATP binding, ATPase activity